Cysteamine bitartrate (JAN)
KEGG drug D10468
Also called: Mercaptamine bitartrate; Cystagon (TN); Procysbi (TN)

Properties:
* Formula: C4H6O6. C2H7NS
* Exact mass: 227.0464
* Mol weight: 227.24

Efficacy:
* Cystine concentration-lowering agent

Diseases:
* Nephropathic cystinosis

Classification:
* Anatomical Therapeutic Chemical (ATC) classification > A ALIMENTARY TRACT AND METABOLISM > A16 OTHER ALIMENTARY TRACT AND METABOLISM PRODUCTS > A16A OTHER ALIMENTARY TRACT AND METABOLISM PRODUCTS > A16AA Amino acids and derivatives > A16AA04 Mercaptamine
* USP drug classification > Genetic, Enzyme, or Protein Disorder: Replacement, Modifiers, Treatment > Cysteamine
* Therapeutic category of drugs in Japan > 3  Agents affecting metabolism > 39  Other agents affecting metabolism > 392  Antidotes > 3929  Others
* New drug approvals in Europe [br08329.html] > European public assessment reports (EPAR) authorised medicine
* New drug approvals in Japan [br08318.html] > Drugs with new active ingredients
* New drug approvals in the USA, Europe and Japan [br08328.html] > Approval dates by FDA, EMA and PMDA

Comment:
* Therapeutic category: 3929
* ATC code: A16AA04
* Chemical structure group: DG02658
* Product (DG02658): D03635<JP/US> D10468<JP/US>

Cross-references:
* CAS: 27761-19-9
* PubChem: 172232561
